# Mianserin hydrochloride (JAN/USAN)
KEGG drug D01358
Also called: Tetramide (TN)

Properties
- Formula: C18H20N2. HCl
- Exact mass: 300.1393
- Mol weight: 300.82

Efficacy
- Antidepressant

Targets
- ADRA2
- HTR2A
- HTR2C
- HTR3
- HRH1

Pathways of the targets
- Neuroactive ligand-receptor interaction (hsa04080)
- Serotonergic synapse (hsa04726)

Metabolism
- Enzyme: CYP3A4, CYP1A2, CYP2D6

Class
- Cardiovascular agent
- DG01466  Adrenergic receptor antagonist
- DG01465  alpha-Adrenergic receptor antagonist
- DG01460  alpha2-Adrenergic receptor antagonist
- Neuropsychiatric agent
- DG01729  Tetracyclic antidepressant
- Metabolizing enzyme substrate
- DG01892  CYP1A2 substrate
- DG01644  CYP2D6 substrate
- DG01633  CYP3A/CYP3A4 substrate
- DG02913  CYP3A4 substrate

Classification
- Anatomical Therapeutic Chemical (ATC) classification > N NERVOUS SYSTEM > N06 PSYCHOANALEPTICS > N06A ANTIDEPRESSANTS > N06AX Other antidepressants > N06AX03 Mianserin
- Therapeutic category of drugs in Japan > 1  Agents affecting nervous system and sensory organs > 11  Agents affecting central nervous system > 117  Psychotropics > 1179  Others
- Drug groups > Cardiovascular agent > DG01466  Adrenergic receptor antagonist > DG01465  alpha-Adrenergic receptor antagonist > DG01460  alpha2-Adrenergic receptor antagonist > DG00951  Mianserin
- Drug groups > Neuropsychiatric agent > DG01729  Tetracyclic antidepressant > DG00951  Mianserin
- Drug groups > Metabolizing enzyme substrate > DG01892  CYP1A2 substrate > DG00951  Mianserin
- Drug groups > Metabolizing enzyme substrate > DG01644  CYP2D6 substrate > DG00951  Mianserin
- Drug groups > Metabolizing enzyme substrate > DG01633  CYP3A/CYP3A4 substrate > DG02913  CYP3A4 substrate > DG00951  Mianserin
- Target-based classification of drugs > G Protein-coupled receptors > Rhodopsin family > Adrenaline > ADRA2
- Target-based classification of drugs > G Protein-coupled receptors > Rhodopsin family > Histamine > HRH1
- Target-based classification of drugs > G Protein-coupled receptors > Rhodopsin family > Serotonin > HTR2A
- Target-based classification of drugs > G Protein-coupled receptors > Rhodopsin family > Serotonin > HTR2C
- Target-based classification of drugs > Ion channels > Ligand-gated ion channels > Serotonin > HTR3
- Drug metabolizing enzymes and transporters [br08309.html] > Drug metabolizing enzymes

Comment
- Tetracyclic antidepressants
- Antihistaminic
- Therapeutic category: 1179
- ATC code: N06AX03
- Chemical structure group: DG00951
- Product (DG00951): D01358<JP>

Cross-references
- CAS: 21535-47-7
- PubChem: 7848421
- ChEBI: 31843
- LigandBox: D01358
- J-GLOBAL: J342.139B
